Pathway figure: Histamine Derived from Probiotic Lactobacillus reuteri Suppresses TNF via Modulation of PKA and ERK Signaling
Paper: Histamine Derived from Probiotic Lactobacillus reuteri Suppresses TNF via Modulation of PKA and ERK Signaling. Carissa M. Thomas, et al. PLoS One. 2012;7(2):e31951. PMC3285189, Figure 8

Caption: THP-1 cells activated with a TLR2 agonist activated the MEK/ERK MAPK signaling cascade to induce production of TNF. Histamine produced by L. reuteri 6475 engaged the H2 receptor on activated THP-1 cells. This G protein-coupled receptor activated adenylate cyclase (AC) to increase intracellular cAMP, which subsequently activated protein kinase A (PKA). PKA inhibited MEK/ERK activation and suppressed production of TNF. It was predicted that PKA inhibited MEK/ERK activation by inhibiting the activity of c-Raf. Specific H2 receptor antagonists, such as ranitidine, prevented histamine from activating the H2 receptor and blocked TNF suppression by histamine. H89, a specific inhibitor of PKA, prevented TNF suppression by histamine, demonstrating that PKA activity was necessary for histamine's effect on TNF. Blocking MEK activity with U0126 suppressed activation of ERK and downstream TNF production, demonstrating that ERK activation was necessary for production of TNF.
